Enzyme: OGT (O-linked N-acetylglucosamine (GlcNAc) transferase)
Species: Homo sapiens
Database: iPTMnet

Substrates (o-glycosylation sites) (1):
- OGT (O-linked N-acetylglucosamine (GlcNAc) transferase): S399 (UniProt); PMID 27713473
